L-arginine biosynthesis in Methanococcus maripaludis (strain C7 / ATCC BAA-1331)

Class: Amino-acid biosynthesis

Sub-pathway: L-ornithine and N-acetyl-L-glutamate from L-glutamate and N(2)-acetyl-L-ornithine (cyclic)
Step 1 of 1: Glutamate N-acetyltransferase, gene argJ (MmarC7_0145), UniProt A6VFI9, EC 2.3.1.35
  N(2)-acetyl-L-ornithine + L-glutamate = N-acetyl-L-glutamate + L-ornithine [RHEA:15349]
  Location: Cytoplasm
  Function: Catalyzes the transfer of the acetyl group from N(2)-acetylornithine to glutamate, forming N-acetylglutamate and L-ornithine.
  Evidence for the pathway: by sequence model

Sub-pathway: N(2)-acetyl-L-ornithine from L-glutamate
Step 2 of 4: Acetylglutamate kinase, gene argB (MmarC7_1060), UniProt A6VI50, EC 2.7.2.8
  N-acetyl-L-glutamate + ATP = N-acetyl-L-glutamyl 5-phosphate + ADP [RHEA:14629]
  Location: Cytoplasm
  Function: Catalyzes the ATP-dependent phosphorylation of N-acetyl-L-glutamate.
  Evidence for the pathway: by sequence model
Step 3 of 4: N-acetyl-gamma-glutamyl-phosphate reductase, gene argC (MmarC7_1115), UniProt A6VIA5, EC 1.2.1.38
  N-acetyl-L-glutamate 5-semialdehyde + phosphate + NADP(+) = N-acetyl-L-glutamyl 5-phosphate + NADPH + H(+) [RHEA:21588]
  Location: Cytoplasm
  Function: Catalyzes the NADPH-dependent reduction of N-acetyl-5-glutamyl phosphate to yield N-acetyl-L-glutamate 5-semialdehyde.
  Evidence for the pathway: by sequence model

Sub-pathway: carbamoyl phosphate from bicarbonate
Step 1 of 1: Carbamoyl phosphate synthase small chain, gene carA (MmarC7_0836), UniProt A6VHH7, EC 6.3.5.5
  hydrogencarbonate + L-glutamine + 2 ATP + H2O = carbamoyl phosphate + L-glutamate + 2 ADP + phosphate + 2 H(+) [RHEA:18633]
  L-glutamine + H2O = L-glutamate + NH4(+) [RHEA:15889]
  Function: Small subunit of the glutamine-dependent carbamoyl phosphate synthetase (CPSase). CPSase catalyzes the formation of carbamoyl phosphate from the ammonia moiety of glutamine, carbonate, and phosphate donated by ATP, constituting the first step of 2 biosynthetic pathways, one leading to arginine and/or urea and the other to pyrimidine nucleotides. The small subunit (glutamine amidotransferase) binds and cleaves glutamine to supply the large subunit with the substrate ammonia.
  Evidence for the pathway: by sequence model

Sub-pathway: L-arginine from L-ornithine and carbamoyl phosphate
Step 1 of 3: Ornithine carbamoyltransferase, gene argF (MmarC7_1572), UniProt A6VJK4, EC 2.1.3.3
  carbamoyl phosphate + L-ornithine = L-citrulline + phosphate + H(+) [RHEA:19513]
  Location: Cytoplasm
  Evidence for the pathway: by sequence model
Step 3 of 3: Argininosuccinate lyase, gene argH (MmarC7_1010), UniProt A6VI01, EC 4.3.2.1
  2-(N(omega)-L-arginino)succinate = fumarate + L-arginine [RHEA:24020]
  Location: Cytoplasm
  Evidence for the pathway: by sequence model
